Kinetic measurements of one enzymatic reaction
Mus musculus: enzyme, Afp (P02772). Source: Mouse alpha 1-fetoprotein and albumin. A comparison of their binding properties with estrogen and fatty acid ligands (PMID 6169710).
  - forward direction; tissue fetal serum

Reaction: Arachidonate + Alpha-1-fetoprotein <-> Arachidonic acid-alpha-1-fetoprotein complex (SABIO-RK)